UMP biosynthesis via de novo pathway in Staphylococcus aureus (strain bovine RF122 / ET3-1)

Class: Pyrimidine metabolism

Sub-pathway: (S)-dihydroorotate from bicarbonate
Step 1 of 3: Carbamoyl phosphate synthase large chain, gene carB (SAB1067), UniProt Q2YXG5, EC 6.3.4.16, 6.3.5.5
  hydrogencarbonate + L-glutamine + 2 ATP + H2O = carbamoyl phosphate + L-glutamate + 2 ADP + phosphate + 2 H(+) [RHEA:18633]
  hydrogencarbonate + NH4(+) + 2 ATP = carbamoyl phosphate + 2 ADP + phosphate + 2 H(+) [RHEA:18029]
  Cofactors: Mg(2+), Mn(2+)
  Evidence for the pathway: by sequence model

Sub-pathway: UMP from orotate
Step 2 of 2: Orotidine 5'-phosphate decarboxylase, gene pyrF (SAB1068), UniProt Q2YXG4, EC 4.1.1.23
  orotidine 5'-phosphate + H(+) = UMP + CO2 [RHEA:11596]
  Function: Catalyzes the decarboxylation of orotidine 5'-monophosphate (OMP) to uridine 5'-monophosphate (UMP).
  Evidence for the pathway: by sequence model
